RSPRY1 protein (gene RSPRY1, UniProt A4IFG8, BMDBP02496)

Organism: Bos taurus
Type: enzyme
General function: Involved in protein binding

Associated metabolites:
Zinc